Caption: The Pathway Tools Regulatory Overview diagram for EcoCyc. The diagram depicts a full regulatory network as three concentric rings: the inner ring contains master regulator genes; the middle ring contains other regulators; and the outer ring contains genes that are not regulators. An arrow (edge) from gene A to gene B indicates that gene A regulates gene B. Initially, no arrows are shown; the user can interactively add arrows, such as by clicking on a gene and requesting that arrows are added to genes that it regulates, or from the genes that regulate it.
Paper: Pathway Tools version 13.0: integrated software for pathway/genome informatics and systems biology. Peter D. Karp, et al. Brief Bioinform. 2010 Jan;11(1):40-79. PMC2810111, F10
Pathway figure: The Pathway Tools Regulatory Overview diagram for EcoCyc
